gamma-polyglutamate biosynthesis protein CapE
KEGG ortholog K22981
Symbol: capE

[Modules]
Bacillus anthracis pathogenicity signature, polyglutamic acid capsule biosynthesis (M00860)

[Functional classification]
KEGG Orthology (KO) > Not Included in Pathway or Brite > Unclassified: signaling and cellular processes > Structural proteins

[References]
Candela T et al. CapE, a 47-amino-acid peptide, is necessary for Bacillus anthracis polyglutamate capsule synthesis. J Bacteriol 187:7765-72 (2005) PMID:16267300
